Organism: Homo sapiens
Source: DisGeNet, disease

Members (7):
ALDH1A3, GDF3, OTX2, RAX, SIX6, SOX2, VSX2

Category: MICROPHTHALMIA, ISOLATED 1